Relations of Homo sapiens WDR87 in Comparative Toxicogenomics Database, through Pathway Commons
Gene-to-gene relations here were derived automatically, often by joining two papers through a shared chemical. They need not mean that one gene acts on the other.

WDR87 is affected by (+)-catechin [PMID 24763279]; Arsenic [PMID 25304211]; CGP 52608 [PMID 28238834]; Resveratrol [PMID 23557933]; sodium arsenite [PMID 29301061]; valproic acid [PMID 29154799].
WDR87 is in a complex with RORA.